Type: small molecule
Organism: Homo sapiens

Targets:
1. [this small molecule] up-regulates the activity of UTS2R by chemical activation. PMID 31160049

Regulator: Urotensin II
Identifier: CHEBI:80244